Regulated operon: yraA
Organism: Bacillus subtilis 168
Source: DBTBS 4.1

Genes
Genes Synonyms Direction Genome position Function COG ID
yraA
+ 2757492..2758001 COG0693R

Operon evidence: Genome analysis
Reference:

Promoters

Binding factor Regulation Location Absolute position Binding seq.(cis-element) Experimental evidence
SigM Promoter ND ND ND Thackray PD, et al. (2003): RG

Terminator

Terminator sequence Absolute position Position from stop codon Free energy [kcal/mol] Downstream of
TTAAAATAACAAGAAGGCACAGACTGTTCGGGTCTGTGCCTTTTTTAAAATTAAG
               >>>>>>>>>>     <<<<<<<<<<
2758008..2758032
7..31
-20.8
yraA
